regulation of glucose metabolic process enabled by tlr2 Drer
GO-CAM causal activity model. Organism: Danio rerio.

Activities:
1. activity of tlr2 [PMID 36829598]
   is causally upstream of or within regulation of glucose metabolic process [PMID 36829598]

Gene products: tlr2